Regulon: T-box(Phe) regulon
Species: Bacillus cereus ATCC 14579
Database: RegPrecise 3
Biological process: Amino acid metabolism
Effector: Phe-tRNA
Regulator family: RF00230
Regulog: T-box(Phe) - Bacillales
Regulator type: RNA regulatory element
Size: 2 genes in 1 operons
Method: comparative genomics reconstruction; positions are relative to the first gene's start codon

Regulated operons:
- pheS-pheT. Element: ACGAAAAACGTTGAT... at -274 (score 110). Genes: pheS (BC4561): Phenylalanyl-tRNA synthetase alpha chain (EC 6.1.1.20); pheT (BC4560): Phenylalanyl-tRNA synthetase beta chain (EC 6.1.1.20).
